mmcm-1, Protein MMCM-1 (Caenorhabditis elegans)
===============================================

Lipid-related gene in the LIPID MAPS Proteome Database (LMP007963). Gene ID 175503. UniProt Q23381.

Synonyms: CELE_ZK1058.1
Alternate names: Protein MMCM-1
EC Number: 5.4.99.2
Catalytic Activity: (R)-methylmalonyl-CoA = succinyl-CoA.
Cofactor: Name=adenosylcob(III)alamin; Xref=ChEBI:CHEBI:18408; Evidence={ECO:0000250};
Function: Involved, in man, in the degradation of several amino acids, odd-chain fatty acids and cholesterol via propionyl-CoA to the tricarboxylic acid cycle. MCM has different functions in other species (By similarity). {ECO:0000250}.
Similarity: Belongs to the methylmalonyl-CoA mutase family. {ECO:0000305}.
Similarity: Contains 1 B12-binding domain. {ECO:0000255 PROSITE- ProRule:PRU00666}.
Subcellular Location: Mitochondrion matrix {ECO:0000250}.
Subunit: Homodimer. {ECO:0000250}.
KEGG pathways: Carbon metabolism; Glyoxylate and dicarboxylate metabolism
Reactome pathways: Cobalamin (Cbl, vitamin B12) transport and metabolism; Propionyl-CoA catabolism
GO function: cobalamin binding (IEA); metal ion binding (IEA); methylmalonyl-CoA mutase activity (IEA)
GO component: mitochondrion (IDA)
Domains: Cobalamin (vitamin B12)-binding domain; Cobalamin (vitamin B12)-dependent enzyme, catalytic; Cobalamin (vitamin B12)-dependent enzyme, catalytic subdomain; Methylmalonyl-CoA mutase, C-terminal; Methylmalonyl-CoA mutase, alpha chain, catalytic; Methylmalonyl-CoA mutase, alpha/beta chain, catalytic